Pathway: L-arabinose degradation via L-ribulose
Organism: Escherichia coli (strain UTI89 / UPEC)

Class: Carbohydrate degradation

Sub-pathway: D-xylulose 5-phosphate from L-arabinose (bacterial route)
Step 1 of 3: L-arabinose isomerase, gene araA (UTI89_C0067), UniProt Q1RGD7, EC 5.3.1.4
  beta-L-arabinopyranose = L-ribulose [RHEA:14821]
  Cofactors: Mn(2+)
  Function: Catalyzes the conversion of L-arabinose to L-ribulose.
  Evidence for the pathway: by sequence model
Step 2 of 3: Ribulokinase, gene araB (UTI89_C0068), UniProt Q1RGD6, EC 2.7.1.16
  D-ribulose + ATP = D-ribulose 5-phosphate + ADP + H(+) [RHEA:17601]
  L-ribulose + ATP = L-ribulose 5-phosphate + ADP + H(+) [RHEA:22072]
  Evidence for the pathway: by sequence model
